ASB8: pathway-derived functional interactions
Reactome functional interaction network. Organism: Homo sapiens.

ASB8 is acted on by [catalysis] COPS2, COPS3, COPS4, COPS5, COPS6, COPS7A, COPS7B, COPS8, GPS1.
ASB8 is functionally linked, without direction, to [same complex, shared input] CAND1, CCDC22, COMMD1, DCUN1D1, NEDD8, UBE2F.
ASB8 is functionally linked, without direction, to [same complex] CUL5, ELOB, ELOC, RNF7.